Blood group H antigen type 4 (Globo-H) biosynthesis
KEGG network element N01690, Homo sapiens
Type: Reference

## Definition
P -- B3GALT5 -> Gb5Cer -- FUT1/2*H -> TypeIVH(Globo-H) // ABO*O/A2

## Steps
Step 1: P (Globoside) is converted or moved to Gb5Cer (Galactosylgloboside) by B3GALT5.
Step 2: Gb5Cer is converted or moved to TypeIVH(Globo-H) (Globo-H) by FUT1/2*H (FUT1*, FUT2*).
Step 3: The allele ABO*O/A2 (ABO*) does not act on TypeIVH(Globo-H).

## Variants
* 2523v1 (FUT1*H)  FUT1 H allele
* 2524v1 (FUT2*H)  FUT2 Se allele
* 28v3 (ABO*O)  ABO O allele
* 28v4 (ABO*A2)  ABO A2 allele

## Metabolites
* Globoside (G00094)
* Galactosylgloboside (G00097)
* Globo-H (G00099)

## Genes
* B3GALT5; beta-1,3-galactosyltransferase 5 (GeneID 10317)
* FUT1; fucosyltransferase 1 (H blood group) (GeneID 2523)
* FUT2; fucosyltransferase 2 (GeneID 2524)
* ABO; ABO, alpha 1-3-N-acetylgalactosaminyltransferase and alpha 1-3-galactosyltransferase (GeneID 28)

## Network maps
* Blood group carbohydrate antigen biosynthesis (nt06035)

## Pathways
* Glycosphingolipid biosynthesis - globo and isoglobo series (hsa00603)

## References
* Clausen H et al. Novel blood group H glycolipid antigens exclusively expressed in blood group A and AB erythrocytes (type 3 chain H). II. Differential conversion of different H  substrates by A1 and A2 enzymes, and type 3 chain H expression in relation to  secretor status. J Biol Chem 261:1388-92 (1986) PMID:3944092
* Chang WW et al. Expression of Globo H and SSEA3 in breast cancer stem cells and the involvement of fucosyl transferases 1 and 2 in Globo H synthesis. Proc Natl Acad Sci U S A 105:11667-72 (2008) PMID:18685093 [Erratum in: Proc Natl Acad Sci U S A. 2008 Nov 4;105(44):17206]
